endothelin-1
KEGG ortholog K16366
Symbol: EDN1

[Pathways]
  cAMP signaling pathway (map04024)
  HIF-1 signaling pathway (map04066)
  Neuroactive ligand-receptor interaction (map04080)
  Vascular smooth muscle contraction (map04270)
  TNF signaling pathway (map04668)
  Melanogenesis (map04916)
  Renin secretion (map04924)
  Relaxin signaling pathway (map04926)
  AGE-RAGE signaling pathway in diabetic complications (map04933)
  Pathways in cancer (map05200)
  Hypertrophic cardiomyopathy (map05410)
  Fluid shear stress and atherosclerosis (map05418)

[Diseases]
  Auriculocondylar syndrome (H01884)

[Functional classification]
  KEGG Orthology (KO) > Brite Hierarchies > Protein families: signaling and cellular processes > Cytokines and neuropeptides
  Cytokines and neuropeptides > Neuropeptides > GPCR binding

[Genes in model organisms]
  Homo sapiens (human): EDN1
  Mus musculus (house mouse): Edn1
  Rattus norvegicus (rat): Edn1
  Danio rerio (zebrafish): edn1

[References]
  Itoh Y et al. Cloning and sequence analysis of cDNA encoding the precursor of a human endothelium-derived vasoconstrictor peptide, endothelin: identity of human and porcine endothelin. FEBS Lett 231:440-4 (1988) PMID:3282927
  Khimji AK and Rockey DC. Endothelin--biology and disease. Cell Signal 22:1615-25 (2010) doi:10.1016/j.cellsig.2010.05.002
